Type: complex
Organism: Homo sapiens

Targets:
[this complex] up-regulates Phospholipid_translocation (phenotype) (indirect). PMID 30509129

Regulator: ATP8B4-CDC50A P4-ATPase complex
Identifier: SIGNOR-C675
Members: TMEM30A, ATP8B4